Mir128-2 (MGI:MGI:3618709)
GO-CAM causal activity model. Organism: Mus musculus.

Annotated activities:
- Mir128-2 acts causally upstream of or within long-term synaptic potentiation [expression pattern: PMID 25858512]
- Mir128-2 acts causally upstream of or within ossification [direct assay: PMID 25751060]
- Mir128-2 has protein binding; input Lin28a [physical interaction: PMID 18604195]